MNXR133927: reaction in the MetaNetX namespace

Reaction: 2 H(+) (MNXM1) + floxuridine (MNXM6122) + phosphate (MNXM9) = 5-fluorodeoxyuridine monophosphate (MNXM38120) + H2O (WATER)
Mass and charge balanced.
EC numbers: 3.1.3

The same reaction in each source database:
- SABIO-RK 9705: H2O + 5-fluorodeoxyuridine monophosphate = Phosphate + 5-Fluorodeoxyuridine
